Organism: Homo sapiens

Regulation collected from pathway and interaction resources:
- HIPK2 (Homeodomain-interacting protein kinase 2) acts on [this gene product] [HPRD, PhosphoPoint; PMID 16730941]
- TTC19 (Tetratricopeptide repeat protein 19, mitochondrial) activates [this gene product] [SIGNOR; PMID 20208530]
- Binding partners, no direction known: BROX [DIP, HINT, IntAct; PMID 22484091]; CC2D1A [HINT, IntAct, Lit-BM-17; PMID 16730941, 26496610, 35271311]; CHMP1B [HINT, HPRD, Lit-BM-17; PMID 16730941, 26496610]; CHMP2A [HINT, Lit-BM-17; PMID 23051622, 26496610]; CHMP2B [HINT, Lit-BM-17; PMID 23051622, 26496610]; CHMP3 [HINT, HPRD, IntAct, Lit-BM-17; PMID 14505570, 16730941, 23051622, 26496610]; CHMP4A [HINT, HPRD, HuRI; PMID 16730941]; [this gene product] [DIP, HINT, HPRD, IntAct, Lit-BM-17; PMID 19523902, 16730941, 22406677]; CHMP4C [HINT, HPRD, Lit-BM-17; PMID 14505570, 16730941, 33961781]; CHMP5 [HINT, HPRD, Lit-BM-17; PMID 16730941, 26496610]; CHMP6 [HINT, HPRD, Lit-BM-17; PMID 14505570, 15511219, 16730941, 33961781]; CHMP7 [KEGG, Lit-BM-17; PMID 16856878]; PDCD6IP [BioGRID, DIP, HINT, HPRD, IntAct, KEGG, Lit-BM-17, SPIKE, Wang; PMID 23895345, 18434552, 18511562, 21889351, 22484091, 12860994, 14678797, 17174262, 26496610, 14505570, 20929444, 26490116, 16189514]; PTPN23 [DIP, HINT, IntAct, Lit-BM-17; PMID 18434552, 17174262, 26866605, 28602823]; STAMBP [HINT, HPRD, Lit-BM-17, SPIKE; PMID 16730941, 17711858]; UBE2I [HINT, HPRD, SPIKE; PMID 16730941, 16189514, 16713569]; VPS4A [HINT, HPRD; PMID 12860994, 14505570, 16730941]

Intercellular roles and location: intracellular

Target: CHMP4B
Identifier: Q9H444
Protein name: Charged multivesicular body protein 4b